Pathway: alpha-ribazole biosynthesis
Organism: Chlorobaculum parvum (strain DSM 263 / NCIMB 8327) (Chlorobium vibrioforme subsp. thiosulfatophilum)

Class: Nucleoside biosynthesis

Sub-pathway: alpha-ribazole from 5,6-dimethylbenzimidazole
Step 1 of 2: Nicotinate-nucleotide--dimethylbenzimidazole phosphoribosyltransferase, gene cobT (Cpar_1173), UniProt B3QNS6, EC 2.4.2.21
  5,6-dimethylbenzimidazole + nicotinate beta-D-ribonucleotide = alpha-ribazole 5'-phosphate + nicotinate + H(+) [RHEA:11196]
  Function: Catalyzes the synthesis of alpha-ribazole-5'-phosphate from nicotinate mononucleotide (NAMN) and 5,6-dimethylbenzimidazole (DMB).
  Evidence for the pathway: by sequence model
